ITGAE (Homo sapiens): relations recorded in Comparative Toxicogenomics Database
Pathway Commons computed the links between genes from records about chemicals. Many just mean that two genes share a chemical or a treatment in the cited papers.

ITGAE has its expression controlled by PIK3CA [PMID 20453058].
ITGAE has its state changed by AQP7 [PMID 11972053, 32406909]; AQP9 [PMID 11972053, 19341753, 32406909]; AS3MT [PMID 28537708, 32406909]; CTSL [PMID 23968587, 32406909]; GSTO1 [PMID 16930657, 32406909]; PNP [PMID 12928150, 19248796, 32406909]; SLCO1B1 [PMID 16479312, 32406909].
ITGAE is affected by 4-\{[(5,5,8,8-tetramethyl-5,6,7,8-tetrahydronaphthalen-2-yl)carbonyl]amino\}benzoic acid [PMID 16982809]; Arsenic [PMID 25304211]; Enterolactone [PMID 19167446]; Glyphosate [PMID 17984146]; Rosiglitazone [PMID 16982809]; Selenium [PMID 19244175]; aflatoxin B1 [PMID 30157460]; arsenite(3-) [PMID 23974009, 32406909]; benzo[e]pyrene [PMID 30157460]; bisphenol A [PMID 31601247, 33376534]; butan-1-ol [PMID 29432896]; cadmium dichloride [PMID 12160620]; chloropicrin [PMID 26352163]; copper(II) sulfate [PMID 19549813]; coumestrol [PMID 19167446]; cyclosporin A [PMID 25562108]; dicrotophos [PMID 28302478]; diuron [PMID 35967413]; fulvestrant [PMID 31601247]; methapyrilene [PMID 30157460]; methyl methanesulfonate [PMID 23649840]; picoxystrobin [PMID 33512557]; pyrimidifen [PMID 33512557]; sodium arsenite [PMID 28589171, 34032870]; valproic acid [PMID 29154799].
ITGAE is in a complex with G3BP1.